MNXR196021: 4-deoxy-4-formamido-L-arabinose-phosphoundecaprenol amidohydrolase

Reaction: Undecaprenyl phosphate alpha-L-Ara4FN (MNXM1364671) + H2O (WATER) = Undecaprenyl phosphate alpha-L-Ara4N (MNXM1365324) + H(+) (MNXM1) + formate (MNXM39)
Mass and charge balanced.
Compounds:
- Undecaprenyl phosphate alpha-L-Ara4FN (MNXM1364671; keggC:C16156), C61H100NO8P, charge 0, SMILES CC(C)=CCC/C(C)=C/CC/C(C)=C/CC/C(C)=C\CC/C(C)=C\CC/C(C)=C\CC/C(C)=C\CC/C(C)=C\CC/C(C)=C\CC/C(C)=C\CC/C(C)=C\COP(=O)(O)O[C@@H]1OC[C@H](NC=O)[C@H](O)[C@H]1O
- H2O (WATER; mnx:WATER), H2O, charge 0, SMILES [H]O[H]
- Undecaprenyl phosphate alpha-L-Ara4N (MNXM1365324; keggC:C16157), C60H100NO7P, charge 0, SMILES CC(C)=CCC/C(C)=C/CC/C(C)=C/CC/C(C)=C\CC/C(C)=C\CC/C(C)=C\CC/C(C)=C\CC/C(C)=C\CC/C(C)=C\CC/C(C)=C\CC/C(C)=C\COP(=O)(O)O[C@@H]1OC[C@H](N)[C@H](O)[C@H]1O
- H(+) (MNXM1; mnx:PROTON), H, charge 1, SMILES [H+]
- formate (MNXM39; chebi:15740), CHO2, charge -1, SMILES [H]C(=O)[O-]
EC numbers: 3.5.1.-

The same reaction in each source database:
- KEGG R07662 (4-deoxy-4-formamido-L-arabinose-phosphoundecaprenol amidohydrolase): Undecaprenyl phosphate alpha-L-Ara4FN + H2O <=> Undecaprenyl phosphate alpha-L-Ara4N + Formate
